Target: ANGPT2
Organism: Homo sapiens
Identifier: O15123
Protein name: Angiopoietin-2

Regulation collected from pathway and interaction resources:
- TEK (Angiopoietin-1 receptor) acts on ANGPT2 [CellCall, CellPhoneDB, DIP, HINT, HPRD, IntAct, Lit-BM-17, PhosphoPoint, Wang; PMID 15893672, 16732286, 12427764, 20708158, 25237190, 9204896, 9723709]
- ANGPT1 (Angiopoietin-1) inhibits ANGPT2 [HPRD, Wang; PMID 9204896]
- FOXO1 (Forkhead box protein O1) activates ANGPT2 [SPIKE, Wang; PMID 16100571]
- Signalling regulators without a cited paper, each activates ANGPT2: AGTR1, ETS1, F2R, FGF2, PTGS2 [Wang]
- Signalling regulators without a cited paper, each inhibits ANGPT2: ANGPT4, F2 [Wang]
- FOXO1 (Forkhead box protein O1) induces transcription of ANGPT2 [ExTRI, GEREDB, NTNU.Curated, TFactS, TFe, TRRUST, DoRothEA confidence A; PMID 15132996, 16100571, 17030814, 17258205, 17960565, 18006475, 20213583]
- ETS1 (Protein C-ets-1) induces transcription of ANGPT2 [ARACNe-GTEx, DoRothEA-A, ExTRI, HTRI, HTRIdb, NTNU.Curated, RegNetwork, TRED, TRRUST, DoRothEA confidence A; PMID 15003510, 17287278, 18720385]
- HIF1A (Hypoxia-inducible factor 1-alpha) induces transcription of ANGPT2 [ARACNe-GTEx, ExTRI, GEREDB, KEGG, KEGG-MEDICUS, TFe, DoRothEA confidence A; PMID 12958144, 16338068, 19491109]
- FOXC2 (Forkhead box protein C2) induces transcription of ANGPT2 [GEREDB, TRRUST, DoRothEA confidence D; PMID 18621714, 20213583]
- E2F1 (Transcription factor E2F1) induces transcription of ANGPT2 [ExTRI, NTNU.Curated, TFactS, DoRothEA confidence D; PMID 20516113]
- ETS2 (Protein C-ets-2) induces transcription of ANGPT2 [RegNetwork, TRED, TRRUST, DoRothEA confidence A; PMID 15003510]
- FOXO3 (Forkhead box protein O3) induces transcription of ANGPT2 [ExTRI, TFactS; PMID 16100571]
- GATA2 (Endothelial transcription factor GATA-2) induces transcription of ANGPT2 [ENCODE-proximal, ExTRI, NTNU.Curated, PAZAR, TRRUST, DoRothEA confidence A; PMID 22792348]
- LMO2 (Rhombotin-2) induces transcription of ANGPT2 [ExTRI, SIGNOR, TRRUST; PMID 22792348]
- LYL1 (Protein lyl-1) induces transcription of ANGPT2 [ExTRI, SIGNOR, TRRUST, DoRothEA confidence D; PMID 22792348]
- MECOM (Histone-lysine N-methyltransferase MECOM) induces transcription of ANGPT2 [SIGNOR; PMID 15889140]
- TAL1 (T-cell acute lymphocytic leukemia protein 1) induces transcription of ANGPT2 [ARACNe-GTEx, ExTRI, SIGNOR, TRRUST, DoRothEA confidence D; PMID 22792348]
- VHL (von Hippel-Lindau disease tumor suppressor) represses transcription of ANGPT2 [TRRUST; PMID 12434420]
- Transcription factors without a cited paper, each induces transcription of ANGPT2: FOS, JUN [KEGG-MEDICUS]
- hsa-miR-145 targets the mRNA of ANGPT2 [miRTarBase; PMID 24384875]
- hsa-miR-205-5p targets the mRNA of ANGPT2 [miRTarBase; PMID 31547870]
- hsa-miR-542-3p targets the mRNA of ANGPT2 [miRTarBase; PMID 24403060]

Intercellular roles and location: extracellular, ligand, secreted
SignaLink pathways: Receptor tyrosine kinase